Organisms with evidence: Arabidopsis thaliana col, Bacillus subtilis, Saccharomyces cerevisiae
Source: MetaCyc

Reactions in order:
1. aldehydo-D-ribose 5-phosphate + D-glyceraldehyde 3-phosphate + L-glutamine => pyridoxal 5'-phosphate + L-glutamate + phosphate + 3 H2O + H+ (EC 4.3.3.6)
   enzyme: pyridoxal 5'-phosphate synthase [Saccharomyces cerevisiae], encoded by SNO1 (YMR095C) + SNZ1 (YMR096W)
   enzyme: pyridoxal 5'-phosphate synthase [Bacillus subtilis], encoded by pdxT (BSU00120) + pdxS (BSU00110)
   enzyme: pyridoxal 5'-phosphate synthase [Arabidopsis thaliana], encoded by PDX2 (At5g60540) + PDX11 (At2g38230)

Genes (6): SNO1, SNZ1, pdxT, pdxS, PDX2, PDX11

This is the pathway pyridoxal 5'-phosphate biosynthesis II

Identifier: PWY-6466
Synonyms: vitamin B6 biosynthesis; deoxyxylulose-independent pyridoxal 5'-phosphate biosynthesis
Pathway class: Vitamin B6 Biosynthesis
Linked pathways: pyridoxal 5'-phosphate -> 4-amino-2-methyl-5-diphosphomethylpyrimidine biosynthesis II; D-glyceraldehyde 3-phosphate -> Glycolysis; D-ribose 5-phosphate -> pentose phosphate pathway (non-oxidative branch) I; L-glutamine -> L-glutamine biosynthesis I
Expected taxonomic range: Alveolata; Viridiplantae; Fungi; Archaea; Bacteria
References: PMID 14585832, 15771487, 11701851, 14764090, 18271580, 18260082, 18516049, 7748903, 19523954, 9791124, 16030023, 17189272, 12271461, 12896974, 12649274, 16157873, 9696782, 20919991

Summary:
General Background

Vitamin B6 is a group term for pyridoxal (PL), pyridoxine (PN), pyridoxamine (PM) and their 5'-phosphorylated derivatives pyridoxal 5'-phosphate (PLP), pyridoxine 5'-phosphate (PNP) and pyridoxamine 5'-phosphate (PMP), which are also referred to as vitamers. Pyridoxal 5'-phosphate (PLP) is the biochemically active form, and is an essential cofactor in all living systems [PMID 7748903]. It plays an important role in amino acid and carbohydrate metabolism and has recently been implicated in singlet oxygen resistance [PMID 11701851]. Most bacteria, archaebacteria, fungi, and plants synthesize PLP in a single reaction, as described in pyridoxal 5'-phosphate biosynthesis II, although some bacteria, such as Escherichia coli, use a longer, more complex pathway ( pyridoxal 5'-phosphate biosynthesis I) [PMID 9696782, 12896974]. Animals do not synthesize this compound, making it an essential nutrient in their diet.

PLP is an essential cofactor of numerous metabolic enzymes, predominantly in amino acid metabolism. It is one of the most versatile cofactors and participates in transamination, decarboxylation, racemization, Cα-Cβ cleavage and α-β elimination reactions. In humans this vitamin has a role in numerous functions ranging from modulation of hormone function to potent antioxidant activity.

About This Pathway

The reaction is catalyzed by the pyridoxal 5'-phosphate synthase complex, a dimeric complex that includes two different subunits [PMID 16030023]. The glutamine hydrolase subunit (encoded by pdxT) catalyzes the hydrolysis of L-glutamine, producing L-glutamate and ammonia [PMID 14585832]. The ammonia is not released from the enzyme - instead, it is channeled to the active site of the synthase subunit ( pdxS) by a 100Å tunnel.

The synthase subunit (Pdx1, pdxS) condenses the ammonium with D-ribose 5-phosphate and D-glyceraldehyde 3-phosphate in a complex series of reactions and produces pyridoxal 5'-phosphate [PMID 18271580].

The purified proteins have been used in vitro in a reconstituted system [PMID 15771487], and a detailed model for the enzyme's mechanism has been suggested [PMID 17189272, 18271580, 18260082, 18516049].

The formation of pyridoxal 5'-phosphate in Saccharomyces cerevisiae also happens independent of 1-deoxy-D-xylulose 5-phosphate (DXP). The pyridoxal 5'-phosphate synthase complex consists of two subunits, i.e. pyridoxal 5'-phosphate synthase encoded by SNZ1 catalyzing the final formation of pyridoxal 5'-phosphate and a glutaminase encoded by SNO1 providing the ammonia which is the source for the ring nitrogen. It has been demonstrated that the pyridoxal 5'-phosphate synthase not only catalyzes the final formation of pyridoxal 5'-phosphate but also carries out the isomerization of glycerone phosphate to D-glyceraldehyde 3-phosphate and D-ribose 5-phosphate to D-ribulose 5-phosphate, the latter being the preferred substrates for the pyridoxal 5'-phosphate synthase. The enzyme has been crystallized and characterized with regard to structure and reaction sequence [PMID 19523954, 20919991]. The gene encoding the glutaminase, i.e. SNO1 has been demonstrated to only exhibit glutaminase activity when expressed in complex with SNZ1 [PMID 14764090]. From the 3 members in both the SNZ and SNO gene families only the pair SNZ1/SNO1 have been shown to be co-regulated and involved in vitamin B6 ( pyridoxal 5'-phosphate) formation [PMID 12271461, 12649274, 9791124].
